Source: MetaCyc pathway diagram

Processes:
1. 2-O-(6-phospho-α-D-mannosyl)-D-glycerate + H2O => D-glycerate + D-mannopyranose 6-phosphate
   catalysed by: MngB
2. ATP + D-glycerate => 2-phospho-D-glycerate + H+ + ADP
   catalysed by: GckA; glycerate 2-kinase (needs or is activated by K+, ammonium); glycerate 2-kinase; GlxK; GarK

Pathway name: 2-O-α-mannosyl-D-glycerate degradation

Identifier: PWY0-1300
